gypsogenate + UDP-alpha-D-glucose = gypsogenate 28-beta-D-glucoside + UDP
Rhea reaction RHEA:66476

Left side:
- gypsogenate [gypsogenate(2−)]: CHEBI:140468; formula C30H44O5, charge -2; SMILES CC1(C)CC[C@]2(C(=O)[O-])CC[C@]3(C)C(=CC[C@@H]4[C@@]5(C)CC[C@H](O)[C@@](C)(C(=O)[O-])[C@@H]5CC[C@]43C)[C@@H]2C1
- UDP-alpha-D-glucose [UDP-α-D-glucose(2−)]: CHEBI:58885; formula C15H22N2O17P2, charge -2; SMILES O=c1ccn([C@@H]2O[C@H](COP(=O)([O-])OP(=O)([O-])O[C@H]3O[C@H](CO)[C@@H](O)[C@H](O)[C@H]3O)[C@@H](O)[C@H]2O)c(=O)[nH]1
Right side:
- gypsogenate 28-beta-D-glucoside [gypsogenate 28-β-D-glucoside(1−)]: CHEBI:167132; formula C36H55O10, charge -1; SMILES CC1(C)CC[C@]2(C(=O)O[C@H]3O[C@H](CO)[C@@H](O)[C@H](O)[C@H]3O)CC[C@]3(C)C(=CC[C@@H]4[C@@]5(C)CC[C@H](O)[C@@](C)(C(=O)[O-])[C@@H]5CC[C@]43C)[C@@H]2C1
- UDP [UDP(3−)]: CHEBI:58223; formula C9H11N2O12P2, charge -3; SMILES O=c1ccn([C@@H]2O[C@H](COP(=O)([O-])OP(=O)([O-])[O-])[C@@H](O)[C@H]2O)c(=O)[nH]1
Reaction SMILES (left to right): [H][C@]12C/C=C3/[C@]4([H])CC(C)(C)CC[C@]4(C(=O)[O-])CC[C@@]3(C)[C@]1(C)CC[C@]1([H])[C@]2(C)CC[C@H](O)[C@@]1(C)C(=O)[O-].O=C1C=CN([C@@H]2O[C@H](COP(=O)([O-])OP(=O)([O-])O[C@H]3O[C@H](CO)[C@@H](O)[C@H](O)[C@H]3O)[C@@H](O)[C@H]2O)C(=O)N1>>[H][C@]12C/C=C3/[C@]4([H])CC(C)(C)CC[C@]4(C(=O)O[C@H]4O[C@H](CO)[C@@H](O)[C@H](O)[C@H]4O)CC[C@@]3(C)[C@]1(C)CC[C@]1([H])[C@]2(C)CC[C@H](O)[C@@]1(C)C(=O)[O-].O=C1C=CN([C@@H]2O[C@H](COP(=O)([O-])OP(=O)([O-])[O-])[C@@H](O)[C@H]2O)C(=O)N1
Status: approved, chemically balanced.
Cross-references: MetaCyc RXN-9013

Literature: PMID:17172290
